Pathway figure: DEGs related to DNA replication and repair by tripterhyponoid A (by FigDraw)
Paper: Tripterhyponoid A from Tripterygium hypoglaucum Inhibiting MRSA by Multiple Mechanisms. Yan-Yan Zhu, et al. Molecules. 2025 Jun;30(12). PMC12195962, F6
Possible Homo sapiens genes, matched automatically to the figure's text: MRC1, MMUT, HFM1, PDZK1, SPEF1, ERVK-9, ERVK-11, ERVK-19, GNG10, GNG11, GNG12, GNG13, GNG2, GNG3, GNG4, GNG5, GNG7, GNG8, GNGT1, GNGT2, KAT5, METTL8, ITFG1, TIPRL, SLC26A3, MTG1, UBE2K, OFCC1

Caption: Pathway analysis of DEGs related to DNA replication and repair by tripterhyponoid A (by FigDraw). (A) DNA replication pathway. (B) DNA damage response pathway. (C) Folate biosynthesis and sulfur relay system pathways. Among them, the red text indicates that the DEGs were upregulated
